Kinetic measurements of one enzymatic reaction
Bjerkandera sp.: versatile peroxidase (EC 1.11.1.16). Source: Different fungal manganese-oxidizing peroxidases: a comparison between Bjerkandera sp. and Phanerochaete chrysosporium (PMID 10682282).
  - forward direction; activated by Mn2+; rate law Michaelis-Menten; pH 5; concentration(H2O2) 0.0001 M, Km(2,6-Dimethoxyphenol) 1.95e-05 ± 1.1e-06 M, Vmax 0.0008333 ± 1.833e-05 katal g^-1, concentration(2,6-Dimethoxyphenol) 0 to 0.0001 M
  - forward direction; activated by Mn2+; rate law Michaelis-Menten; pH 5; Vmax 0.00085 ± 1.333e-05 katal g^-1, Km(2,6-Dimethoxyphenol) 1.1e-05 ± 8e-07 M, concentration(H2O2) 0.0001 M, concentration(2,6-Dimethoxyphenol) 0 to 0.0001 M
  - forward direction; rate law Michaelis-Menten; pH 3; concentration(H2O2) 0.0001 M, Km(2,6-Dimethoxyphenol) 0.000121 ± 9.9e-06 M, concentration(2,6-Dimethoxyphenol) 0 to 0.0001 M, Vmax 0.0003667 ± 2e-05 katal g^-1
  - forward direction; rate law Michaelis-Menten; pH 3; Km(2,6-Dimethoxyphenol) 0.000106 ± 6.7e-06 M, Vmax 0.0002333 ± 1.167e-05 katal g^-1, concentration(H2O2) 0.0001 M, concentration(2,6-Dimethoxyphenol) 0 to 0.0001 M
Phanerochaete chrysosporium: versatile peroxidase (EC 1.11.1.16). Source: Different fungal manganese-oxidizing peroxidases: a comparison between Bjerkandera sp. and Phanerochaete chrysosporium (PMID 10682282).
  - forward direction; activated by Mn2+; rate law Michaelis-Menten; pH 5; concentration(2,6-Dimethoxyphenol) 0 to 0.0001 M, Km(2,6-Dimethoxyphenol) 6.6e-06 ± 3e-07 M, concentration(H2O2) 0.0001 M, Vmax 0.0007 ± 1.5e-05 katal g^-1
Phanerochaete chrysosporium: versatile peroxidase (EC 1.11.1.16), P19136. Source: Different fungal manganese-oxidizing peroxidases: a comparison between Bjerkandera sp. and Phanerochaete chrysosporium (PMID 10682282).
  - forward direction; activated by Mn2+; rate law Michaelis-Menten; pH 5; concentration(2,6-Dimethoxyphenol) 0 to 0.0001 M, Km(2,6-Dimethoxyphenol) 1.8e-05 ± 2.5e-06 M, Vmax 0.0009667 ± 4.167e-05 katal g^-1, concentration(H2O2) 0.0001 M
Phanerochaete chrysosporium: versatile peroxidase (EC 1.11.1.16), Q9URB1. Source: Different fungal manganese-oxidizing peroxidases: a comparison between Bjerkandera sp. and Phanerochaete chrysosporium (PMID 10682282).
  - forward direction; activated by Mn2+; rate law Michaelis-Menten; pH 5; concentration(2,6-Dimethoxyphenol) 0 to 0.0001 M, concentration(H2O2) 0.0001 M, Km(2,6-Dimethoxyphenol) 1.1e-05 ± 2.1e-06 M, Vmax 0.0006833 ± 3.333e-05 katal g^-1

Reaction: H2O2 + 2 2,6-Dimethoxyphenol <-> 2 H2O + Cerulignone (SABIO-RK)
MetaNetX Reaction: MNXR172634